# Deleted entry
EC 2.7.1.96
Class: Transferases > Transferring phosphorus-containing groups > Phosphotransferases with an alcohol group as acceptor

## Comment
Deleted entry: NADH kinase. Now included with EC 2.7.1.86 NADH kinase

## History
EC 2.7.1.96 created 1978, deleted 1978
